Caption: Integrated schematic of the cGAS-STING immunogenic cascade and precision therapeutic blueprint. The left panel delineates the mechanism underlying the “cold” to “hot” tumor microenvironment transition. PP2A dysfunction leads to DNA damage response (DDR) defects and the subsequent accumulation of cytosolic dsDNA. This directly activates the cGAS-STING pathway, driving the secretion of Type I interferons and specific chemokines (CXCL9 and CXCL10) to recruit dendritic cells and CD8 + T cells. The right panel outlines a stratified clinical decision tree based on PPP2R1A mutation status. Mutant PPP2R1A tumors are targeted with an ICI and ATRi combination to exploit synthetic lethality. Conversely, wild-type PPP2R1A tumors are treated with a PP2A inhibitor (LB-100) to pharmacologically mimic the mutated phenotype, thereby sensitizing the tumor to ICI therapy
Paper: The role of PPP2R1A variants in gynecologic malignancies: a paradigm shift in immuno-oncology. Junying Chen, et al. J Transl Med. 2026;24(NA). PMC13276999, F4
Pathway figure: Integrated schematic of the cGAS-STING immunogenic cascade and precision therapeutic blueprint
